Niflumic Acid
Mus musculus, Comparative Toxicogenomics Database, MeSH D009544

Niflumic Acid results in decreased activity of protein:
- Best1 (PMID 19828819)
- Panx1 (PMID 19023039)

Niflumic Acid affects the activity of protein:
- Ano6 (PMID 24478309)

Niflumic Acid affects the expression of protein:
- Hspa1b (PMID 16184763)

Niflumic Acid results in increased expression of mRNA:
- Slc2a4 (PMID 16447059)

Niflumic Acid results in increased expression of protein:
- Slc2a4 (PMID 16447059)

Interactions in context:
- PTGS2 inhibits the reaction [Niflumic Acid results in increased uptake of Hexoses] (PMID 16447059)
- SLC2A1 inhibits the reaction [Niflumic Acid results in increased uptake of Hexoses] (PMID 16447059)
- [Niflumic Acid results in increased expression of SLC2A4 protein] which results in increased uptake of Hexoses (PMID 16447059)
- Niflumic Acid inhibits the reaction [SLC6A11 protein results in increased uptake of gamma-Aminobutyric Acid] (PMID 15981712)

Effects on cell and tissue processes:
- Niflumic Acid results in increased negative regulation of intracellular calcium activated chloride channel activity, in Bile Ducts, Epithelial Cells, Cell Line, Transformed (PMID 20827720)
- Niflumic Acid inhibits the reaction [Uridine Triphosphate results in increased transepithelial chloride transport], in Bile Ducts, Epithelial Cells, Cell Line, Transformed (PMID 20827720)
